# vasorin
KEGG ortholog K24500
Symbol: VASN

Functional classification:
KEGG Orthology (KO) > Brite Hierarchies > Protein families: signaling and cellular processes > Domain-containing proteins not elsewhere classified
Domain-containing proteins not elsewhere classified > Fibronectin (FN) domain-containing proteins > Fibronectin type III domain-containing proteins

Genes in model organisms:
Homo sapiens (human): VASN
Mus musculus (house mouse): Vasn
Rattus norvegicus (rat): Vasn
Danio rerio (zebrafish): vasnb, vasna

Cross-references:
GO: 0045296

References:
Ikeda Y et al. Vasorin, a transforming growth factor beta-binding protein expressed in vascular smooth muscle cells, modulates the arterial response to injury in vivo. Proc Natl Acad Sci U S A 101:10732-7 (2004) doi:10.1073/pnas.0404117101
